Organism: Homo sapiens
Category: Metabolite Pathway / Drug Action

## Compounds and other labels in the diagram
Trabectedin

Pathway: Trabectedin Drug Metabolism Action Pathway (SMP0143961, PW145629)